Organism: Pseudomonas syringae pv. tomato (strain ATCC BAA-871 / DC3000)

Member: Alginate biosynthesis protein Alg44, gene alg44 (PSPTO_1241), UniProt Q887Q0
  Location: Periplasm
  Function: Required for alginate biosynthesis.
Member: Glycosyltransferase alg8, gene alg8 (PSPTO_1242), UniProt Q887P9, EC 2.4.-.-
  Location: Cell membrane; Multi-pass membrane protein
  Function: Possibly a processive enzyme that polymerizes GDP-mannuronic acid.
Member: GDP-mannose 6-dehydrogenase, gene algD (PSPTO_1243), UniProt Q887P8, EC 1.1.1.132
  GDP-alpha-D-mannose + 2 NAD(+) + H2O = GDP-alpha-D-mannuronate + 2 NADH + 3 H(+) [RHEA:21728]
  Function: Catalyzes the oxidation of guanosine diphospho-D-mannose (GDP-D-mannose) to GDP-D-mannuronic acid, a precursor for alginate polymerization. The alginate layer causes a mucoid phenotype and provides a protective barrier against host immune defenses and antibiotics (By similarity).
Member: Alginate production protein AlgE, gene algE (PSPTO_1239), UniProt Q887Q2
  Location: Cell outer membrane; Peripheral membrane protein
  Function: Has non-porin-like, channel-forming properties and probably functions as an alginate permeability pore.
Member: Alginate biosynthesis protein AlgF, gene algF (PSPTO_1233), UniProt Q887Q8
  Location: Periplasm
  Function: Together with AlgI and AlgJ, forms an inner membrane complex which probably interacts with the alginate polymerization-transport complex and adds acetyl groups at the O-2 and O-3 positions of mannuronate residues. Acetylation of alginate is important for the architecture of biofilms and increases the ability of alginate to act as a defense barrier (By similarity).
Member: Mannuronan C5-epimerase, gene algG (PSPTO_1238), UniProt Q887Q3, EC 5.1.3.37
  [(1->4)-beta-D-mannuronosyl](n) = [alginate](n) [RHEA:45572] PMID:24398681
  Location: Periplasm
  Function: Catalyzes the epimerization of beta-D-mannuronate to alpha-L-guluronate during the synthesis of the linear polysaccharide alginate (PubMed:24398681). In addition, is part of a periplasmic protein complex that protects alginate from degradation by AlgL by channeling the newly formed alginate polymer through a scaffold that transfers the alginate polymer through the periplasmic space to the outer membrane secretin AlgE (By similarity).
  Evidence for the pathway: by similarity
Member: Probable alginate O-acetylase AlgI, gene algI (PSPTO_1235), UniProt Q887Q6, EC 2.3.1.-
  Location: Cell inner membrane; Multi-pass membrane protein
  Function: Together with AlgJ and AlgF, forms an inner membrane complex which probably interacts with the alginate polymerization-transport complex and adds acetyl groups at the O-2 and O-3 positions of mannuronate residues. Acetylation of alginate is important for the architecture of biofilms and increases the ability of alginate to act as a defense barrier (By similarity).
Member: Probable alginate O-acetylase AlgJ, gene algJ (PSPTO_1234), UniProt Q887Q7, EC 2.3.1.-
  Location: Cell inner membrane; Peripheral membrane protein; Periplasmic side. Periplasm
  Function: Together with AlgI and AlgF, forms an inner membrane complex which probably interacts with the alginate polymerization-transport complex and adds acetyl groups at the O-2 and O-3 positions of mannuronate residues. Acetylation of alginate is important for the architecture of biofilms and increases the ability of alginate to act as a defense barrier (By similarity).
Member: Alginate biosynthesis protein AlgK, gene algK (PSPTO_1240), UniProt Q887Q1
  Location: Cell outer membrane; Lipid-anchor; Periplasmic side
  Function: May be involved in the polymerization of mannuronate to alginate.
Member: Alginate biosynthesis protein AlgX, gene algX (PSPTO_1237), UniProt Q887Q4, EC 2.3.1.-
  Location: Periplasm
  Function: Plays two roles in the biosynthesis of the exopolysaccharide alginate: protects alginate from degradation as the polymer traverses the periplasm, and also plays a role in its O-acetylation. Probably has acetyltransferase activity in vivo (By similarity).
Regulator: Alginate biosynthesis transcriptional regulatory protein AlgB, gene algB (PSPTO_0334), UniProt Q88AQ2
  Function: Positive regulator of the alginate biosynthetic gene algD.

Pathway: alginate biosynthesis (glycan biosynthesis) in Pseudomonas syringae pv. tomato (strain ATCC BAA-871 / DC3000).
